Type: synthetic organic, approved drug

Targets:
1. V1A receptor [AVPR1A] (antagonist; pKi 8.2-8.4; human; PMID 9884074, 9459574)
2. V2 receptor [AVPR2] (antagonist, selective; pKi 9.4; human; PMID 20471258)

Ligand: conivaptan